calmodulin
KEGG ortholog K02183
Symbol: CALM

Pathways
- Ras signaling pathway (map04014)
- Rap1 signaling pathway (map04015)
- MAPK signaling pathway - plant (map04016)
- Calcium signaling pathway (map04020)
- cGMP-PKG signaling pathway (map04022)
- cAMP signaling pathway (map04024)
- Phosphatidylinositol signaling system (map04070)
- Plant hormone signal transduction (map04075)
- Oocyte meiosis (map04114)
- Cellular senescence (map04218)
- Adrenergic signaling in cardiomyocytes (map04261)
- Vascular smooth muscle contraction (map04270)
- Apelin signaling pathway (map04371)
- C-type lectin receptor signaling pathway (map04625)
- Plant-pathogen interaction (map04626)
- Circadian entrainment (map04713)
- Long-term potentiation (map04720)
- Neurotrophin signaling pathway (map04722)
- Dopaminergic synapse (map04728)
- Olfactory transduction (map04740)
- Phototransduction (map04744)
- Phototransduction - fly (map04745)
- Inflammatory mediator regulation of TRP channels (map04750)
- Insulin signaling pathway (map04910)
- GnRH signaling pathway (map04912)
- Estrogen signaling pathway (map04915)
- Melanogenesis (map04916)
- Oxytocin signaling pathway (map04921)
- Glucagon signaling pathway (map04922)
- Renin secretion (map04924)
- Aldosterone synthesis and secretion (map04925)
- Salivary secretion (map04970)
- Gastric acid secretion (map04971)
- Alzheimer disease (map05010)
- Parkinson disease (map05012)
- Pathways of neurodegeneration - multiple diseases (map05022)
- Amphetamine addiction (map05031)
- Alcoholism (map05034)
- Pertussis (map05133)
- Tuberculosis (map05152)
- Human cytomegalovirus infection (map05163)
- Kaposi sarcoma-associated herpesvirus infection (map05167)
- Human immunodeficiency virus 1 infection (map05170)
- Pathways in cancer (map05200)
- Glioma (map05214)
- Lipid and atherosclerosis (map05417)
- Fluid shear stress and atherosclerosis (map05418)

Diseases
- Long QT syndrome (H00720)
- Catecholaminergic polymorphic ventricular tachycardia (H01019)

Functional classification
- KEGG Orthology (KO) > Brite Hierarchies > Protein families: metabolism > Protein phosphatases and associated proteins
- KEGG Orthology (KO) > Brite Hierarchies > Protein families: genetic information processing > Membrane trafficking
- KEGG Orthology (KO) > Brite Hierarchies > Protein families: genetic information processing > Chromosome and associated proteins
- KEGG Orthology (KO) > Brite Hierarchies > Protein families: signaling and cellular processes > Exosome
- Protein phosphatases and associated proteins > Protein serine/threonine phosphatases > Phosphoprotein phosphatases (PPPs) > Calcineurin (PPP3/ PP2B) > Regulatory subunits
- Membrane trafficking > Exocytosis > Small GTPases and associated proteins > Rab associated proteins
- Chromosome and associated proteins > Eukaryotic type > Centrosome formation proteins > Centrosome duplication proteins > Centriole replication proteins
- Exosome > Exosomal proteins > Exosomal proteins of colorectal cancer cells

Genes in model organisms
- Homo sapiens (human): CALML6, CALML5, CALM1, CALM2, CALM3, CALML3, CALML4
- Mus musculus (house mouse): Calm1, Calm2, Calm3, Calm5, Calml3, Calml4, Calm4
- Drosophila melanogaster (fruit fly): azot, CG13526, CG13898, Eip63F-1, Acam, CG17770, CG30378, CG31960, CG5024, Cam
- Caenorhabditis elegans (nematode): B0563.7, cal-1, cal-2, cal-7, K03A1.4, cal-3, cal-4, cmd-1
- Saccharomyces cerevisiae (budding yeast): CMD1
- Arabidopsis thaliana (thale cress): CAM4, CAM5, AT2G41090, CAM2, CAM7, CAM3, CAM6, CAM1, CP1
- Rattus norvegicus (rat): Calm1, Calm3, Calml3, Calml5, Calm2, Calml4
- Danio rerio (zebrafish): calml4b, calm2b, calm3b, calm3a, calm2a, calm1b, calm1a, calml4a
- Schizosaccharomyces pombe (fission yeast): cam2, cam1
- Oryza sativa japonica (Japanese rice): 107276719, 130472580, CAM, CaM-3, CML1, 4332664, CML4, CML9, CML2, CML3

References
- SenGupta B et al. Molecular analysis of human and rat calmodulin complementary DNA clones. Evidence for additional active genes in these species. J Biol Chem 262:16663-70 (1987) PMID:2445749
- Wawrzynczak EJ and Perham RN. Isolation and nucleotide sequence of a cDNA encoding human calmodulin. Biochem Int 9:177-85 (1984) PMID:6385987
